Degradation of Superoxides
Source: PathBank, through Pathway Commons. Organism: Homo sapiens.
Genes (5): CAT, SOD1, SOD2, SOD3, TYRP1
Small molecules (5): dioxygen; hydrogen peroxide; hydron; superoxide; water
These relations were computed from reaction records, so a cited paper may support only one of the underlying steps.

Binary relations derived from the pathway's reactions:
hydron is consumed under control of SOD1, SOD2, SOD3.
hydrogen peroxide is consumed under control of CAT [PMID 1657986, 1999334, 3755525, 8769411, 10656833, 10666617 and 6 more]; TYRP1.
superoxide is consumed under control of SOD1 [PMID 1332049, 1904126, 2853161, 3532102, 3889846, 5389100 and 6 more]; SOD2 [PMID 1668270, 2071038, 7021796, 8663465, 9369223, 9376114 and 12 more]; SOD3 [PMID 3476950, 6961438, 7172448, 9228011, 12126755, 16087389].
hydron is used to produce dioxygen; hydrogen peroxide [PMID 11514595, 15972824, 18192505, 21072051, 22438257, 26308771 and 2 more].
hydrogen peroxide is used to produce dioxygen, water [PMID 1657986, 1999334, 3755525, 9395452, 10656833, 12054464 and 2 more].
superoxide is used to produce dioxygen; hydrogen peroxide [PMID 166094, 199619, 210504, 1332049, 1668270, 1904126 and 25 more].
CAT controls production of dioxygen, water [PMID 1657986, 1999334, 3755525, 10656833, 10666617, 12054464 and 3 more].
SOD1 controls production of dioxygen; hydrogen peroxide [PMID 1332049, 1904126, 2853161, 3532102, 3889846, 5389100 and 7 more].
SOD2 controls production of dioxygen; hydrogen peroxide [PMID 1668270, 2071038, 7021796, 8663465, 9369223, 9376114 and 15 more].
SOD3 controls production of dioxygen; hydrogen peroxide [PMID 3476950, 6961438, 7172448, 9228011, 12126755, 16087389].
TYRP1 controls production of dioxygen, water.
hydron reacts with superoxide.